CNOT4 (Homo sapiens): relations recorded in Comparative Toxicogenomics Database
Gene-to-gene relations here were derived automatically, often by joining two papers through a shared chemical. They need not mean that one gene acts on the other.

CNOT4 has its expression controlled by INS [PMID 28628672]; NOG [PMID 27188386].
CNOT4 is affected by 2-methylcholine [PMID 21179406]; 3-isobutyl-1-methyl-7H-xanthine [PMID 28628672]; Aflatoxin B2 alpha [PMID 30157460]; CGP 52608 [PMID 28238834]; FR900359 [PMID 37730182]; N(alpha)-methyl-L-tryptophan [PMID 31054353]; Salinomycin [PMID 19682730]; aflatoxin B1 [PMID 27153756]; aristolochic acid A [PMID 33212167]; benzo[a]pyrene [PMID 17879257, 19770486]; bisphenol F [PMID 28628672]; cadmium atom [PMID 35301059]; cadmium dichloride [PMID 26472689]; dexamethasone [PMID 28628672]; dicrotophos [PMID 28302478]; dorsomorphin [PMID 27188386]; doxorubicin [PMID 29803840]; formaldehyde [PMID 20655997]; gold molecular entity [PMID 34973136]; indometacin [PMID 28628672]; mercury dibromide [PMID 26272509, 27188386]; methylmercury chloride [PMID 28001369]; panobinostat [PMID 27188386]; pentanal [PMID 26079696]; phenylmercury acetate [PMID 26272509, 27188386].
CNOT4 is affected by ribonucleotide; silicon dioxide [PMID 25895662]; sodium arsenite [PMID 33939924]; testosterone [PMID 33359661]; testosterone enanthate [PMID 17440010]; trichostatin A [PMID 24935251, 26272509, 27188386]; urethane [PMID 28818685]; valproic acid [PMID 23179753, 24383497, 24935251, 26272509, 27188386, 28001369].
CNOT4 is in a complex with CAPRIN1; RORA.